Fulvestrant
Ovis aries, Comparative Toxicogenomics Database, MeSH D000077267

Fulvestrant results in decreased expression of protein:
- MAPK1 (PMID 19528364)

Interactions in context:
- Fulvestrant inhibits the reaction [Estradiol promotes the reaction [FSHB protein results in increased abundance of Progesterone]] (PMID 18511507)
- Fulvestrant inhibits the reaction [FSHB protein results in increased abundance of Progesterone] (PMID 18511507)
- [Mifepristone co-treated with Fulvestrant] results in decreased expression of MAPK1 protein (PMID 19528364)
- [Mifepristone co-treated with Fulvestrant] results in decreased expression of MAPK3 protein (PMID 19528364)
